A KEGG ortholog group

[Functional classification]
  KEGG Orthology (KO) > Brite Hierarchies > Protein families: genetic information processing > Transcription factors
  Transcription factors > Prokaryotic type > Helix-turn-helix > TetR/AcrR family

Name of this ortholog: TetR/AcrR family transcriptional regulator, cholesterol catabolism regulator
KEGG ortholog K22108
Symbol: kstR2

[Genes in model organisms]
  Mycobacterium tuberculosis H37Rv: Rv3557c
  Pseudomonas aeruginosa PAO1: atuR

[Cross-references]
  COG: COG1309

[References]
  Kendall SL et al. Cholesterol utilization in mycobacteria is controlled by two TetR-type transcriptional regulators: kstR and kstR2. Microbiology 156:1362-71 (2010) doi:10.1099/mic.0.034538-0
